Reaction: 2 NADH (MNXM10) + H(+) (MNXM1) + O2 (MNXM735438) + 2,4,5-trichlorophenol (MNXM97124) = 2,5-dichlorohydroquinone (MNXM2915) + chloride (MNXM735978) + 2 NAD(+) (MNXM8) + H2O (WATER)
Mass and charge balanced.
Compounds:
- NADH (MNXM10; chebi:57945), C21H27N7O14P2, charge -2, SMILES NC(=O)C1=CN([C@@H]2O[C@H](COP(=O)([O-])OP(=O)([O-])OC[C@H]3O[C@@H](N4C=NC5=C4N=CN=C5N)[C@H](O)[C@@H]3O)[C@@H](O)[C@H]2O)C=CC1
- H(+) (MNXM1; mnx:PROTON), H, charge 1, SMILES [H+]
- O2 (MNXM735438; chebi:15379), O2, charge 0, SMILES O=O
- 2,4,5-trichlorophenol (MNXM97124; chebi:28520), C6H3Cl3O, charge 0, SMILES OC1=CC(Cl)=C(Cl)C=C1Cl
- 2,5-dichlorohydroquinone (MNXM2915; chebi:27545), C6H4Cl2O2, charge 0, SMILES OC1=CC(Cl)=C(O)C=C1Cl
- chloride (MNXM735978; chebi:17996), Cl, charge -1, SMILES [Cl-]
- NAD(+) (MNXM8; chebi:57540), C21H26N7O14P2, charge -1, SMILES NC(=O)C1=CC=C[N+]([C@@H]2O[C@H](COP(=O)([O-])OP(=O)([O-])OC[C@H]3O[C@@H](N4C=NC5=C4N=CN=C5N)[C@H](O)[C@@H]3O)[C@@H](O)[C@H]2O)=C1
- H2O (WATER; mnx:WATER), H2O, charge 0, SMILES [H]O[H]

The same reaction in each source database:
- ModelSEED: 2 NADH + O2 + 2 H+ + 2,4,5-Trichlorophenol = H2O + 2 NAD + Cl- + 2,5-Dichlorohydroquinone

Names: R05447
EC numbers: 1.14.13.-
Source identifiers: ModelSEED rxn03747
MetaNetX MNXR134556
